Pathway figure: Schematized representation of biosynthetic pathway of anthocyanins in legume seeds
Paper: The role of the testa during development and in establishment of dormancy of the legume seed. Petr Smýkal, et al. Front Plant Sci. 2014;5:351. PMC4102250, FIGURE 2
Candidate Homo sapiens genes, from OCR of the figure and alias matching: GSTA3, GSTO2, F3, GSTM1, GSTM3, GSTA4, LYST, GSTA2, GSTA5, GSTO1, GSTA1, GSTM5, GSTK1, GSTP1, GSTM4, GSTZ1, GSTM2, GSTT2B, PTPRF, GSTT2

Caption: Schematized representation of biosynthetic pathway of anthocyanins in legume seeds. Enzymes are indicated in bold italics, metabolic intermediates are in plain text. Enzymes are abbreviated as follows: anthocyanin reductase (ANR), chalcone synthase (CHS), chalcone isomerase (CHI), dihydroxyflavone reductase (DFR), flavanone 3-hydroxylase (F3H), flavonoid 3′5′hydroxylase (F3′5′H), flavonoid 3′hydroxylase (F3′H), glutathione-S-transferasse (GST), leucoanthocyanidin reductase (LAR), UDP-glucose:flavonoid 3-O-glycosyltransferase (UF3GT). Leucocyanidins and cyanidins are colorless, while anthocyanins and pro anthocyanins are colored. Based on , , , and .
